Pathway: L-threonine degradation via oxydo-reductase pathway
Organism: Proteus mirabilis (strain HI4320)

Class: Amino-acid degradation

Sub-pathway: glycine from L-threonine
Step 1 of 2: L-threonine 3-dehydrogenase, gene tdh (PMI3178), UniProt B4F134, EC 1.1.1.103
  L-threonine + NAD(+) = (2S)-2-amino-3-oxobutanoate + NADH + H(+) [RHEA:13161]
  Cofactors: Zn(2+)
  Location: Cytoplasm
  Evidence for the pathway: by sequence model
